MNXR108140: CDP-4-dehydro-3,6-dideoxy-D-glucose:NADP+ 3-oxydoreductase

Reaction: CDP-4-dehydro-6-deoxy-alpha-D-glucose + H(+) + NADPH = NADP(+) + CDP-4-dehydro-3,6-dideoxy-alpha-D-glucose + H2O
Mass and charge balanced.
Compounds:
- CDP-4-dehydro-6-deoxy-alpha-D-glucose (MNXM1370; chebi:138808), C15H21N3O15P2, charge -2, SMILES C[C@H]1O[C@H](OP(=O)([O-])OP(=O)([O-])OC[C@H]2O[C@@H](N3C=CC(N)=NC3=O)[C@H](O)[C@@H]2O)[C@H](O)[C@@H](O)C1=O
- H(+) (MNXM1; mnx:PROTON), H, charge 1, SMILES [H+]
- NADPH (MNXM738702; chebi:57783), C21H26N7O17P3, charge -4, SMILES NC(=O)C1=CN([C@@H]2O[C@H](COP(=O)([O-])OP(=O)([O-])OC[C@H]3O[C@@H](N4C=NC5=C4N=CN=C5N)[C@H](OP(=O)([O-])[O-])[C@@H]3O)[C@@H](O)[C@H]2O)C=CC1
- NADP(+) (MNXM5; chebi:58349), C21H25N7O17P3, charge -3, SMILES NC(=O)C1=CC=C[N+]([C@@H]2O[C@H](COP(=O)([O-])OP(=O)([O-])OC[C@H]3O[C@@H](N4C=NC5=C4N=CN=C5N)[C@H](OP(=O)([O-])[O-])[C@@H]3O)[C@@H](O)[C@H]2O)=C1
- CDP-4-dehydro-3,6-dideoxy-alpha-D-glucose (MNXM736332; chebi:70783), C15H21N3O14P2, charge -2, SMILES C[C@H]1O[C@H](OP(=O)([O-])OP(=O)([O-])OC[C@H]2O[C@@H](N3C=CC(N)=NC3=O)[C@H](O)[C@@H]2O)[C@H](O)CC1=O
- H2O (WATER; mnx:WATER), H2O, charge 0, SMILES [H]O[H]
EC numbers: 1.17.1.1 (CDP-4-dehydro-6-deoxyglucose reductase)

The same reaction in each source database:
- KEGG R03392 (CDP-4-dehydro-3,6-dideoxy-D-glucose:NADP+ 3-oxydoreductase): CDP-4-dehydro-3,6-dideoxy-D-glucose + NADP+ + H2O <=> CDP-4-dehydro-6-deoxy-D-glucose + NADPH + H+
- Rhea 19657: CDP-4-dehydro-3,6-dideoxy-alpha-D-glucose + NADP(+) + H2O = CDP-4-dehydro-6-deoxy-alpha-D-glucose + NADPH + H(+)
- ModelSEED rxn02433 (CDP-4-dehydro-3,6-dideoxy-D-glucose:NADP+ 3-oxydoreductase; CDP-4-dehydro-3,6-dideoxy-D-glucose:NAD(P)+ 3-oxidoreductase; CDP-4-dehydro-6-deoxyglucose reductase; CDP-4-keto-6-deoxy-D-glucose-3-dehydrogenase system; CDP-4-keto-6-deoxyglucose reductase; CDP-4-keto-deoxy-glucose reductase; NAD(P)H:CDP-4-keto-6-deoxy-D-glucose oxidoreductase; R03392; cytidine diphosphate 4-keto-6-deoxy-D-glucose-3-dehydrogenase; cytidine diphospho-4-keto-6-deoxy-D-glucose reductase): H2O + NADP + CDP-4-dehydro-3,6-dideoxy-D-glucose = NADPH + H+ + CDP-4-dehydro-6-deoxy-D-glucose
